MNXR192933: reaction in the MetaNetX namespace

Reaction: (1S)-1-[(2S)-2-amino-4-methylpentanamido]ethyl(methoxy)phosphinate (MNXM1132210) + 2-oxoglutarate (MNXM1368744) + O2 (MNXM735438) = 1-[(2S)-2-amino-4-methylpentanamido]ethenyl(methoxy)phosphinate (MNXM1132211) + CO2 (MNXM13) + succinate (MNXM25) + H2O (WATER)
Mass and charge balanced.
Compounds:
- (1S)-1-[(2S)-2-amino-4-methylpentanamido]ethyl(methoxy)phosphinate (MNXM1132210; metacycM:CPD-22779), C9H22N2O4P, charge 1, SMILES COP(=O)(O)[C@@H](C)NC(=O)[C@@H]([NH3+])CC(C)C
- 2-oxoglutarate (MNXM1368744; chebi:16810), C5H4O5, charge -2, SMILES O=C([O-])CCC(=O)C(=O)[O-]
- O2 (MNXM735438; chebi:15379), O2, charge 0, SMILES O=O
- 1-[(2S)-2-amino-4-methylpentanamido]ethenyl(methoxy)phosphinate (MNXM1132211; metacycM:CPD-22780), C9H20N2O4P, charge 1, SMILES C=C(NC(=O)[C@@H]([NH3+])CC(C)C)P(=O)(O)OC
- CO2 (MNXM13; chebi:16526), CO2, charge 0, SMILES O=C=O
- succinate (MNXM25; chebi:30031), C4H4O4, charge -2, SMILES O=C([O-])CCC(=O)[O-]
- H2O (WATER; mnx:WATER), H2O, charge 0, SMILES [H]O[H]
EC numbers: 1.14.19

The same reaction in each source database:
- MetaCyc RXN-21178: (1S)-1-[(2S)-2-amino-4-methylpentanamido]ethyl(methoxy)phosphinate + 2-oxoglutarate + dioxygen => 1-[(2S)-2-amino-4-methylpentanamido]ethenyl(methoxy)phosphinate + succinate + CO2 + H2O
